Josamycin Action Pathway
Source: PathBank, through Pathway Commons. Organism: Homo sapiens.
Pathway Commons derived these pairs by rule from the database's reactions. Any PMIDs belong to those reactions, and may not test the pair.

Binary relations derived from the pathway's reactions:
ATP is used to produce adenosine 5'-monophosphate, diphosphate(4-).

Genes (0): 
Small molecules (3): ATP; adenosine 5'-monophosphate; diphosphate(4-)